demethylmacrocin O-methyltransferase
Rhea reaction RHEA:17573

Enzyme classification: EC 2.1.1.102, demethylmacrocin O-methyltransferase
Equation: demethylmacrocin + S-adenosyl-L-methionine = macrocin + S-adenosyl-L-homocysteine + H(+)
Participants:
- demethylmacrocin [demethylmacrocin(1+)]: CHEBI:76819; formula C44H74NO17, charge 1; SMILES CC[C@H]1OC(=O)C[C@@H](O)[C@H](C)[C@@H](O[C@@H]2O[C@H](C)[C@@H](O[C@H]3C[C@@](C)(O)[C@@H](O)[C@H](C)O3)[C@H]([NH+](C)C)[C@H]2O)[C@@H](CC=O)C[C@@H](C)C(=O)/C=C/C(C)=C/[C@@H]1CO[C@@H]1O[C@H](C)[C@@H](O)[C@@H](O)[C@H]1O
- S-adenosyl-L-methionine [S-adenosyl-L-methionine zwitterion]: CHEBI:59789; formula C15H23N6O5S, charge 1; SMILES C[S+](CC[C@H]([NH3+])C(=O)[O-])C[C@H]1O[C@@H](n2cnc3c(N)ncnc32)[C@H](O)[C@@H]1O
- macrocin [macrocin(1+)]: CHEBI:76820; formula C45H76NO17, charge 1; SMILES CC[C@H]1OC(=O)C[C@@H](O)[C@H](C)[C@@H](O[C@@H]2O[C@H](C)[C@@H](O[C@H]3C[C@@](C)(O)[C@@H](O)[C@H](C)O3)[C@H]([NH+](C)C)[C@H]2O)[C@@H](CC=O)C[C@@H](C)C(=O)/C=C/C(C)=C/[C@@H]1CO[C@@H]1O[C@H](C)[C@@H](O)[C@@H](O)[C@H]1OC
- S-adenosyl-L-homocysteine [S-adenosyl-L-homocysteine zwitterion]: CHEBI:57856; formula C14H20N6O5S, charge 0; SMILES Nc1ncnc2c1ncn2[C@@H]1O[C@H](CSCC[C@H]([NH3+])C(=O)[O-])[C@@H](O)[C@H]1O
- H(+) [hydron]: CHEBI:15378; formula H, charge 1; SMILES [H+]
Reaction SMILES (left to right): CC[C@H]1OC(=O)C[C@@H](O)[C@H](C)[C@@H](O[C@@H]2O[C@H](C)[C@@H](O[C@H]3C[C@@](C)(O)[C@@H](O)[C@H](C)O3)[C@H]([NH+](C)C)[C@H]2O)[C@@H](CC=O)C[C@@H](C)C(=O)/C=C/C(C)=C/[C@@H]1CO[C@@H]1O[C@H](C)[C@@H](O)[C@@H](O)[C@H]1O.C[S+](CC[C@H]([NH3+])C(=O)[O-])C[C@H]1O[C@@H](N2C=NC3=C2N=CN=C3N)[C@H](O)[C@@H]1O>>CC[C@H]1OC(=O)C[C@@H](O)[C@H](C)[C@@H](O[C@@H]2O[C@H](C)[C@@H](O[C@H]3C[C@@](C)(O)[C@@H](O)[C@H](C)O3)[C@H]([NH+](C)C)[C@H]2O)[C@@H](CC=O)C[C@@H](C)C(=O)/C=C/C(C)=C/[C@@H]1CO[C@@H]1O[C@H](C)[C@@H](O)[C@@H](O)[C@H]1OC.NC1=NC=NC2=C1N=CN2[C@@H]1O[C@H](CSCC[C@H]([NH3+])C(=O)[O-])[C@@H](O)[C@H]1O.[H+]
Status: approved, chemically balanced.
Gene Ontology function: GO:0030770 demethylmacrocin O-methyltransferase activity
Cross-references: MetaCyc DEMETHYLMACROCIN-O-METHYLTRANSFERASE-RXN; KEGG R02859

Enzymes curated in Swiss-Prot (1 proteins, 1 organisms):
- Streptomyces fradiae (Streptomyces roseoflavus): tylE, Demethylmacrocin O-methyltransferase (Q9ZHQ4; experimental; PMID:3170602)

Literature: PMID:3170602
